Organism: Saccharomyces cerevisiae (strain JAY291) (Baker's yeast)

Sub-pathway: protein N(6)-(lipoyl)lysine from octanoyl-[acyl-carrier-protein]
Step 2 of 2: Lipoyl synthase, mitochondrial, gene LIP5, UniProt C7GWI3, EC 2.8.1.8
  [[Fe-S] cluster scaffold protein carrying a second [4Fe-4S](2+) cluster] + N(6)-octanoyl-L-lysyl-[protein] + 2 oxidized [2Fe-2S]-[ferredoxin] + 2 S-adenosyl-L-methionine + 4 H(+) = [[Fe-S] cluster scaffold protein] + N(6)-[(R)-dihydrolipoyl]-L-lysyl-[protein] + 4 Fe(3+) + 2 hydrogen sulfide + 2 5'-deoxyadenosine + 2 L-methionine + 2 reduced [2Fe-2S]-[ferredoxin] [RHEA:16585]
  Cofactors: [4Fe-4S] cluster
  Location: Mitochondrion
  Evidence for the pathway: by sequence model

Pathway: protein lipoylation via endogenous pathway (protein modification) in Saccharomyces cerevisiae (strain JAY291) (Baker's yeast).
